Text mining of the figure suggests these Homo sapiens genes: LIPI, TFPI

Caption: Caryolan-1-ol affects very long chain fatty acid and ceramide-based lipid biosynthesis pathways. The illustration shows the sphingolipid synthesis pathway in yeast. Blue lines show synthetic pathway and red letters indicate genes with high fitness defect score (greater than 3.3) in .
Paper: Caryolan-1-ol, an antifungal volatile produced by Streptomyces spp., inhibits the endomembrane system of fungi. Gyeongjun Cho, et al. Open Biol. 2017 Jul;7(7):170075. PMC5541347, F6
Pathway figure: Caryolan-1-ol affects very long chain fatty acid and ceramide-based lipid biosynthesis pathways
